# Mannan
KEGG compound C00464
Also called: Mannoglycan

Reactions:
* GDP-mannose + Mannan(n) <=> GDP + Mannan(n+1) (R00887, EC 2.4.1.-)
* Mannan + H2O <=> D-Mannose + Mannan (R05816, EC 3.2.1.137, 3.2.1.77)

Pathways:
* Fructose and mannose metabolism (map00051)
* Metabolic pathways (map01100)
* Neutrophil extracellular trap formation (map04613)

Comment:
* Same as: G10509 G10540 G10541 G10542

Cross-references:
* CAS: 52002-03-6
* PubChem: 3748
* ChEBI: 28808
